Relations of Homo sapiens TSC2 in PhosphoSitePlus, through Pathway Commons

TSC2 has its phosphorylation controlled by AKT1 [PMID 12150915, 12172553, 12271141, 12438239, 12582162, 12820960 and 71 more]; BRSK2 [PMID 15647351, 15963462, 18669648, 19690332, 20227367, 20363874 and 17 more]; CDK4 [PMID 18669648, 22496350, 23186163, 23312004, 23749302, 24117733 and 6 more]; CDK6 [PMID 18669648, 22496350, 23186163, 23312004, 23749302, 24117733 and 6 more]; MAPK1 [PMID 15647351, 15851026, 17671177, 20008839, 21983960, 23186163 and 6 more]; MAPK3 [PMID 15647351, 15851026, 17671177, 20008839, 21983960, 23186163 and 6 more]; MAPKAPK2 [PMID 12582162, 17597835, 20015877, 20363803, 21712546, 21983960 and 9 more]; PRKAA1 [PMID 14651849, 15647351, 15780592, 15963462, 17097148, 17277771 and 24 more]; PRKCD [PMID 12150915, 12438239, 12582162, 15342917, 16636147, 16702951 and 28 more]; PRKG1 [PMID 15647351, 19276368, 19690332, 21983960, 23186163, 23749302 and 7 more]; RPS6KA1 [PMID 15342917, 15647351, 15963462, 19690332, 20068231, 20736484 and 10 more]; SGK1 [PMID 12150915, 12271141, 12438239, 12582162, 15342917, 15647351 and 72 more].
TSC2 has its state changed by AKT1 [PMID 12150915, 12172553, 12271141, 12438239, 12582162, 12820960 and 71 more].